6-bromoacetyl-2-dimethylaminonaphthalene
Homo sapiens, Comparative Toxicogenomics Database, MeSH C122155

Interactions in context:
- GSTP1 protein affects the metabolism of [6-bromoacetyl-2-dimethylaminonaphthalene co-treated with Glutathione] (PMID 12470677)
